D-galacturonate degradation II in Acinetobacter baylyi ADP1
Subsystem of OptFlux repository model iAbaylyiV4, a genome-scale metabolic model of Acinetobacter baylyi ADP1. It holds 1 reaction and 1 gene.
The model file names no subsystems; reactions are grouped by the subsystem or pathway that their identifiers have in BiGG, VMH, KEGG or MetaCyc, so a group may be only a fragment of its pathway.

reaction | equation | compartment | EC | gene rule | PMID
4.2.1.41-RXN: 5-dehydro-4-deoxyglucarate dehydratase | 5-keto-4-deoxy-d-glucarate → 2,5-dioxopentanoate + co2 + h2o | cytosol | - | kdgD | -